Agtr1b (MGI:MGI:87965)
GO-CAM causal activity model. Organism: Mus musculus.

Annotated activities:
- Agtr1b acts causally upstream of or within not brain renin-angiotensin system [PMID 10880053]
- Agtr1b acts causally upstream of or within inflammatory response [PMID 19404405]
- Agtr1b acts causally upstream of or within not negative regulation of neuron apoptotic process (occurs in hippocampus) [PMID 9310306]
- Agtr1b acts causally upstream of or within regulation of systemic arterial blood pressure by circulatory renin-angiotensin [PMID 9466969]
- Agtr1b acts causally upstream of or within kidney development (results in development of papillary duct) [PMID 9466969]
- Agtr1b acts causally upstream of or within drinking behavior [PMID 10880053]
- Agtr1b acts causally upstream of or within blood vessel development (occurs in renal artery) [PMID 9466969]
- Agtr1b acts causally upstream of or within kidney development (results in development of glomerular tuft) [PMID 9466969]
- Agtr1b acts causally upstream of or within kidney development (results in development of renal calyx) [PMID 9466969]